Tranylcypromine (INN)
KEGG drug D08625
Also called: Parnate (TN)

Properties:
  Formula: C9H11N
  Exact mass: 133.0891
  Mol weight: 133.19

Efficacy:
  Antidepressant, Monoamine oxidase (MAO) inhibitor

Targets:
  MAO

Pathways of the targets:
  Glycine, serine and threonine metabolism (hsa00260)
  Arginine and proline metabolism (hsa00330)
  Histidine metabolism (hsa00340)
  Tyrosine metabolism (hsa00350)
  Phenylalanine metabolism (hsa00360)
  Tryptophan metabolism (hsa00380)
  Drug metabolism - cytochrome P450 (hsa00982)
  Serotonergic synapse (hsa04726)
  Dopaminergic synapse (hsa04728)

Class:
  Neuropsychiatric agent
  DG01568  MAO inhibitor
  DG01519  Non-selective monoamine oxidase inhibitor

Classification:
  Anatomical Therapeutic Chemical (ATC) classification > N NERVOUS SYSTEM > N06 PSYCHOANALEPTICS > N06A ANTIDEPRESSANTS > N06AF Monoamine oxidase inhibitors, non-selective > N06AF04 Tranylcypromine
  Drug groups > Neuropsychiatric agent > DG01568  MAO inhibitor > DG01519  Non-selective monoamine oxidase inhibitor > DG00949  Tranylcypromine
  Target-based classification of drugs > Enzymes > Oxidoreductases (EC1) > Amine oxidases > MAO

Comment:
  Same as: C07155
  ATC code: N06AF04
  Chemical structure group: DG00949
  Product (DG00949): D00826<US>

Cross-references:
  CAS: 155-09-9
  PubChem: 96025309
  LigandBox: D08625
  NIKKAJI: J252.803G
